Compound: Olopatadine
KEGG compound C07789

Properties
- Formula: C21H23NO3
- Exact mass: 337.1678
- Mol weight: 337.41

Comment
- Same as: D08293

Cross-references
- CAS: 113806-05-6
- PubChem: 9991
- NIKKAJI: J485.528K
